Organism: Pseudomonas putida (strain ATCC 47054 / DSM 6125 / CFBP 8728 / NCIMB 11950 / KT2440)

Member: Glucans biosynthesis protein G, gene opgG (PP_5026), UniProt Q88D03
  Location: Periplasm
  Function: Involved in the biosynthesis of osmoregulated periplasmic glucans (OPGs).
Member: Glucans biosynthesis glucosyltransferase H, gene opgH (PP_5025), UniProt Q88D04, EC 2.4.1.-
  Location: Cell inner membrane; Multi-pass membrane protein
  Function: Involved in the biosynthesis of osmoregulated periplasmic glucans (OPGs).
  Evidence for the pathway: by sequence model

Pathway: osmoregulated periplasmic glucan (OPG) biosynthesis (glycan metabolism) in Pseudomonas putida (strain ATCC 47054 / DSM 6125 / CFBP 8728 / NCIMB 11950 / KT2440).
